MNXR136979: transport of 4-hydroxybenzylacetate [extraorganism-cytosol](passive)

Reaction: 4-hydroxybenzylacetate (MNXM10196) [side 1] = 4-hydroxybenzylacetate (MNXM10196) [side 2]
Mass and charge balanced. Transport between compartments.

The same reaction in each source database:
- ModelSEED rxn12411 (transport of 4-hydroxybenzylacetate [extraorganism-cytosol](passive); TRANS-RXN-CPDIM-6115; transport of 4-hydroxybenzylacetate (passive)): 4-hydroxybenzylacetate [outside] = 4-hydroxybenzylacetate [inside]
